heptelidic acid biosynthetic gene cluster from Aspergillus oryzae RIB40 (MIBiG BGC0001995)

Organism: Aspergillus oryzae RIB40 (NCBI taxon 510516)
Biosynthetic class: terpene
Locus: NC_036441.1, positions 1039554-1067040
Annotation: completeness unknown, quality questionable.

Compounds
heptelidic acid: C15H20O5, 280.1311 Da; SMILES CC(C)C1CCC2(CO2)C3C1C=C(COC3=O)C(=O)O; database ids pubchem:10016502

Genes, in cluster order
AO090011000406 (XP_023093491.1; 293 aa, + strand)
AO090011000408 (XP_001826046.3; 160 aa, - strand). predicted role: biosynthetic; domains Terpene_synth_C
AO090011000410 (XP_023093492.1; 443 aa, + strand). predicted role: biosynthetic, additional; domains p450
AO090011000411 (XP_023093493.1; 500 aa, - strand). predicted role: biosynthetic, additional; domains p450
AO090011000412 (XP_001826049.1; 548 aa, + strand). predicted role: biosynthetic, additional; domains p450
AO090011000413 (XP_023093494.1; 483 aa, - strand). predicted role: transport
AO090011000414 (XP_001826051.1; 334 aa, - strand)
AO090011000415 (XP_001826052.1; 521 aa, + strand). predicted role: biosynthetic, additional; domains p450
AO090011000416 (XP_001826053.1; 235 aa, - strand)
AO090011000417 (XP_023093495.1; 429 aa, + strand)
AO090011000418 (XP_023093496.1; 573 aa, + strand). predicted role: transport

References: doi:10.1080/09168451.2018.1549934